Clorgyline
Oryctolagus cuniculus, Comparative Toxicogenomics Database, MeSH D003010

Clorgyline results in decreased activity of protein:
- MAOA (PMID 6443171)
